Synthetic pathway for the preparation of EP-PU co-networks (EP-PUs 1-15) containing DA-adducts
One-Pot Synthesis and Characterization of Novel Shape-Memory Poly(ε-Caprolactone) Based Polyurethane-Epoxy Co-networks with Diels–Alder Couplings. Katalin Czifrák, et al. Polymers (Basel). 2018 May;10(5):504. PMC6415404, S1
